CALM2 (Homo sapiens): relations recorded in PhosphoSitePlus

CALM2 has its phosphorylation controlled by CSNK2A1 [PMID 1520270, 8206911, 8639568, 14736917, 15363395, 22673903 and 1 more]; EGFR [PMID 8639568, 15866726, 22659450, 22673903, 25830911]; INSR [PMID 8639568, 15866726, 22659450, 22673903, 25830911]; SRC [PMID 8639568, 15866726, 22659450, 22673903, 25830911].
CALM2 has its state changed by EGFR [PMID 8639568, 15866726, 19341767, 22659450, 22673903, 25830911]; SRC [PMID 1708307, 8125934, 8316840, 8639568, 8903320, 9115251 and 21 more].